iECNA114_1301: genome-scale metabolic model of Escherichia coli NA114
A model in the BiGG Models knowledgebase.

The model has 2718 reactions, 1927 metabolites and 1300 genes. Metabolites by compartment: cytosol 1068, periplasm 474, extracellular space 385.
The model file names no subsystems; reactions are grouped by the subsystem or pathway that their identifiers have in BiGG, VMH, KEGG or MetaCyc, so a group may be only a fragment of its pathway.

Subsystems (reactions, genes):
- Exchange and demand reactions: 373, 0
- Transport, Inner Membrane: 341, 236
- Transport, Outer Membrane Porin: 289, 6
- Glycerophospholipid metabolism: 248, 26
- Cofactor and Prosthetic Group Biosynthesis: 229, 178
- Alternate Carbon Metabolism: 179, 154
- Nucleotide Salvage Pathway: 141, 84
- Cell Envelope Biosynthesis: 134, 52
- Inorganic Ion Transport and Metabolism: 117, 78
- Lipopolysaccharide Biosynthesis / Recycling: 56, 44
- Membrane Lipid Metabolism: 52, 15
- Oxidative Phosphorylation: 49, 92
- Transport, Outer Membrane: 48, 25
- Arginine and proline metabolism: 41, 39
- Murein Recycling: 37, 28
- Purine and Pyrimidine Biosynthesis: 26, 22
- Tyrosine, Tryptophan, and Phenylalanine Metabolism: 23, 24
- tRNA charging: 22, 23
- Glycolysis / Gluconeogenesis: 22, 32
- Threonine and Lysine Metabolism: 19, 19
- Transport: 18, 17
- Valine, leucine, and isoleucine metabolism: 17, 17
- Cysteine Metabolism: 15, 25
- Murein Biosynthesis: 15, 10
- Citric Acid Cycle: 14, 21
- Methionine Metabolism: 14, 13
- Glycine and Serine Metabolism: 14, 14
- Pyruvate metabolism: 12, 29
- Histidine metabolism: 12, 10
- Pentose phosphate pathway: 12, 14
- Nitrogen metabolism: 11, 17
- Alanine and Aspartate Metabolism: 10, 13
- Methylglyoxal Metabolism: 9, 8
- Folate Metabolism: 9, 10
- Anaplerotic Reactions: 8, 10
- Intracellular demand: 7, 0
- Reactions with no subsystem: 6, 13
- Glutamate metabolism: 6, 9
- Biomass and maintenance functions: 4, 2
- Glyoxylate Metabolism: 4, 4
- Lysine metabolism: 3, 3
- Alternate Carbon source: 3, 5
- C4 photosynthetic carbon assimilation cycle, NAD-ME type: 2, 0
- C4 photosynthetic carbon assimilation cycle, NADP-ME type: 2, 0
- Alternate Carbon: 2, 1
- ROS Detoxification: 2, 4
- Glutathione metabolism: 2, 1
- iron metabolism: 2, 2
- penicillin breakdown: 2, 4
- NAD Metabolism: 2, 1
- arsenic detoxification (mammals): 1, 0
- type IV lipoteichoic acid biosynthesis (S. pneumoniae): 1, 0
- gamma-butyrobetaine degradation I: 1, 0
- glycerol degradation I: 1, 0
- sulfoquinovose degradation V: 1, 0
- Other Amino Acid Metabolism: 1, 1
- Glycine, serine and threonine metabolism: 1, 1
- Alternate Carbon and Nitrogen source, Amines and Polyamines Metabolism: 1, 1
- Sulfite metabolism: 1, 1
- Iron uptake and metabolism: 1, 3
- Butanoate metabolism: 1, 1
- Selenoamino acid metabolism: 1, 1
- superoxide radicals degradation: 1, 1
- Cofactor and Prosthetic Group Metabolism: 1, 4
- Nucleotides and nucleic acids: 1, 0
- itaconate biosynthesis I: 1, 0
- chitin derivatives degradation: 1, 0
- Tryptophan metabolism: 1, 1
- Aromatic Acid Breakdown: 1, 4
- Benzoate degradation: 1, 1
- Purine metabolism: 1, 1
- Phenylalanine, tyrosine and tryptophan biosynthesis: 1, 1
- siderophore biosynthesis: 1, 1
- Translation: 1, 1
- Sulfur metabolism: 1, 1
- Glyoxylate and dicarboxylate metabolism: 1, 1
- Urea cycle and metabolism of amino groups: 1, 1
- Glycerolipid metabolism: 1, 1
- Ubiquinone Biosynthesis: 1, 1
- Fructose and mannose metabolism: 1, 1
- Teichoic acid biosynthesis: 1, 1
- Raffinose Metabolism: 1, 1
- TCA cycle: 1, 1

Biomass reaction E. coli biomass objective function (iJO1366) - WT - with 53.95 GAM estimate: 0.000223 10-Formyltetrahydrofolate [cytosol] + 0.000223 2-Demethylmenaquinol 8 [cytosol] + 2.5e-05 [2Fe-2S] iron-sulfur cluster [cytosol] + 0.000248 [4Fe-4S] iron-sulfur cluster [cytosol] + 0.000223 5-Methyltetrahydrofolate [cytosol] + 0.000279 Acetyl-CoA [cytosol] + 0.000223 Adenosylcobalamin [cytosol] + 0.499149 L-Alanine [cytosol] + 0.000223 S-Adenosyl-L-methionine [cytosol] + 0.28742 L-Arginine [cytosol] + 0.234232 L-Asparagine [cytosol] + 0.234232 L-Aspartate [cytosol] + 54.12 ATP [cytosol] + 0.000116 Bis-molybdopterin guanine dinucleotide [cytosol] + 2e-06 Biotin [cytosol] + 0.004952 Calcium [cytosol] + 0.000223 Chorismate [cytosol] + 0.004952 Chloride [cytosol] + 0.002944 Cardiolipin (tetrahexadecanoyl, n-C16:0) [periplasm] + 0.00229 Cardiolipin (tetrahexadec-9-enoyl, n-C16:1) [periplasm] + 0.00118 Cardiolipin (tetraoctadec-11-enoyl, n-C18:1) [periplasm] + 0.000168 Coenzyme A [cytosol] + 2.4e-05 Co2+ [cytosol] + 0.008151 Core oligosaccharide lipid A [extracellular space] + 0.129799 CTP [cytosol] + 0.000674 Copper [cytosol] + 0.088988 L-Cysteine [cytosol] + 0.024805 DATP [cytosol] + 0.025612 DCTP [cytosol] + 0.025612 DGTP [cytosol] + 0.024805 DTTP [cytosol] + 0.000223 Enterochelin [cytosol] + 0.000223 Flavin adenine dinucleotide oxidized [cytosol] + 0.006388 Fe2+ [cytosol] + 0.007428 Iron (Fe3+) [cytosol] + 0.255712 L-Glutamine [cytosol] + 0.255712 L-Glutamate [cytosol] + 0.595297 Glycine [cytosol] + 0.154187 Glycogen [cytosol] + 0.000223 Reduced glutathione [cytosol] + 0.209121 GTP [cytosol] + 48.7529 H2O [cytosol] + 0.000223 Heme O [cytosol] + 0.092056 L-Histidine [cytosol] + 0.282306 L-Isoleucine [cytosol] + 0.18569 Potassium [cytosol] + 0.437778 L-Leucine [cytosol] + 3e-06 Lipoate (protein bound) [cytosol] + 0.333448 L-Lysine [cytosol] + 3.1e-05 Malonyl CoA [cytosol] + 0.149336 L-Methionine [cytosol] + 0.008253 Magnesium [cytosol] + 0.000223 5,10-Methylenetetrahydrofolate [cytosol] + 0.000658 Manganese [cytosol] + 7e-06 Molybdate [cytosol] + 7e-06 Molybdopterin cytosine dinucleotide [cytosol] + 7e-06 Molybdopterin guanine dinucleotide [cytosol] + 0.000223 Menaquinol 8 [cytosol] + 0.001345 Two linked disacharide tripeptide murein units (uncrosslinked, middle of chain) [periplasm] + 0.000605 Two disacharide linked murein units, tripeptide crosslinked tetrapeptide (A2pm->D-ala) (middle of chain) [periplasm] + 0.005381 Two linked disacharide tetrapeptide murein units (uncrosslinked, middle of chain) [periplasm] + 0.005448 Two disacharide linked murein units, tetrapeptide corsslinked tetrapeptide (A2pm->D-ala) (middle of chain) [periplasm] + 0.000673 Three disacharide linked murein units (tetrapeptide crosslinked tetrapeptide (A2pm->D-ala) & tetrapeptide corsslinked tetrapeptide (A2pm->D-ala)) (middle of chain) [periplasm] + 0.001787 Nicotinamide adenine dinucleotide [cytosol] + 4.5e-05 Nicotinamide adenine dinucleotide - reduced [cytosol] + 0.000112 Nicotinamide adenine dinucleotide phosphate [cytosol] + 0.000335 Nicotinamide adenine dinucleotide phosphate - reduced [cytosol] + 0.012379 Ammonium [cytosol] + 0.000307 Nickel [cytosol] + 0.012366 Phosphatidylethanolamine (dihexadecanoyl, n-C16:0) [cytosol] + 0.031798 Phosphatidylethanolamine (dihexadecanoyl, n-C16:0) [periplasm] + 0.009618 Phosphatidylethanolamine (dihexadec-9enoyl, n-C16:1) [cytosol] + 0.024732 Phosphatidylethanolamine (dihexadec-9enoyl, n-C16:1) [periplasm] + 0.004957 Phosphatidylethanolamine (dioctadec-11-enoyl, n-C18:1) [cytosol] + 0.012747 Phosphatidylethanolamine (dioctadec-11-enoyl, n-C18:1) [periplasm] + 0.005707 Phosphatidylglycerol (dihexadecanoyl, n-C16:0) [cytosol] + 0.004892 Phosphatidylglycerol (dihexadecanoyl, n-C16:0) [periplasm] + 0.004439 Phosphatidylglycerol (dihexadec-9-enoyl, n-C16:1) [cytosol] + 0.003805 Phosphatidylglycerol (dihexadec-9-enoyl, n-C16:1) [periplasm] + 0.002288 Phosphatidylglycerol (dioctadec-11-enoyl, n-C18:1) [cytosol] + 0.001961 Phosphatidylglycerol (dioctadec-11-enoyl, n-C18:1) [periplasm] + 0.180021 L-Phenylalanine [cytosol] + 0.000223 Protoheme [cytosol] + 0.214798 L-Proline [cytosol] + 0.03327 Putrescine [cytosol] + 0.000223 Pyridoxal 5'-phosphate [cytosol] + 0.000223 Ubiquinol-8 [cytosol] + 0.000223 Riboflavin [cytosol] + 0.209684 L-Serine [cytosol] + 0.000223 Siroheme [cytosol] + 0.004126 Sulfate [cytosol] + 0.006744 Spermidine [cytosol] + 9.8e-05 Succinyl-CoA [cytosol] + 0.000223 5,6,7,8-Tetrahydrofolate [cytosol] + 0.000223 Thiamine diphosphate [cytosol] + 0.246506 L-Threonine [cytosol] + 0.055234 L-Tryptophan [cytosol] + 0.133993 L-Tyrosine [cytosol] + 5.5e-05 Undecaprenyl diphosphate [cytosol] + 0.140101 UTP [cytosol] + 0.411184 L-Valine [cytosol] + 0.000324 Zinc [cytosol] => 53.95 ADP [cytosol] + 53.95 H+ [cytosol] + 53.9459 Phosphate [cytosol] + 0.749831 Diphosphate [cytosol]

Biomass reaction E. coli biomass objective function (iJO1366) - core - with 53.95 GAM estimate: 0.000223 10-Formyltetrahydrofolate [cytosol] + 2.6e-05 [2Fe-2S] iron-sulfur cluster [cytosol] + 0.000223 2-Octaprenyl-6-hydroxyphenol [cytosol] + 0.00026 [4Fe-4S] iron-sulfur cluster [cytosol] + 0.513689 L-Alanine [cytosol] + 0.000223 S-Adenosyl-L-methionine [cytosol] + 0.295792 L-Arginine [cytosol] + 0.241055 L-Asparagine [cytosol] + 0.241055 L-Aspartate [cytosol] + 54.1248 ATP [cytosol] + 0.000122 Bis-molybdopterin guanine dinucleotide [cytosol] + 2e-06 Biotin [cytosol] + 0.005205 Calcium [cytosol] + 0.005205 Chloride [cytosol] + 0.000576 Coenzyme A [cytosol] + 2.5e-05 Co2+ [cytosol] + 0.133508 CTP [cytosol] + 0.000709 Copper [cytosol] + 0.09158 L-Cysteine [cytosol] + 0.026166 DATP [cytosol] + 0.027017 DCTP [cytosol] + 0.027017 DGTP [cytosol] + 0.026166 DTTP [cytosol] + 0.000223 Flavin adenine dinucleotide oxidized [cytosol] + 0.006715 Fe2+ [cytosol] + 0.007808 Iron (Fe3+) [cytosol] + 0.26316 L-Glutamine [cytosol] + 0.26316 L-Glutamate [cytosol] + 0.612638 Glycine [cytosol] + 0.215096 GTP [cytosol] + 48.6015 H2O [cytosol] + 0.094738 L-Histidine [cytosol] + 0.290529 L-Isoleucine [cytosol] + 0.195193 Potassium [cytosol] + 0.019456 KDO(2)-lipid IV(A) [extracellular space] + 0.450531 L-Leucine [cytosol] + 0.343161 L-Lysine [cytosol] + 0.153686 L-Methionine [cytosol] + 0.008675 Magnesium [cytosol] + 0.000223 5,10-Methylenetetrahydrofolate [cytosol] + 0.000691 Manganese [cytosol] + 7e-06 Molybdate [cytosol] + 0.013894 Two disacharide linked murein units, pentapeptide crosslinked tetrapeptide (A2pm->D-ala) (middle of chain) [periplasm] + 0.001831 Nicotinamide adenine dinucleotide [cytosol] + 0.000447 Nicotinamide adenine dinucleotide phosphate [cytosol] + 0.013013 Ammonium [cytosol] + 0.000323 Nickel [cytosol] + 0.017868 Phosphatidylethanolamine (dihexadecanoyl, n-C16:0) [cytosol] + 0.045946 Phosphatidylethanolamine (dihexadecanoyl, n-C16:0) [periplasm] + 0.054154 Phosphatidylethanolamine (dihexadec-9enoyl, n-C16:1) [cytosol] + 0.02106 Phosphatidylethanolamine (dihexadec-9enoyl, n-C16:1) [periplasm] + 0.185265 L-Phenylalanine [cytosol] + 0.000223 Protoheme [cytosol] + 0.221055 L-Proline [cytosol] + 0.000223 Pyridoxal 5'-phosphate [cytosol] + 0.000223 Riboflavin [cytosol] + 0.215792 L-Serine [cytosol] + 0.000223 Siroheme [cytosol] + 0.004338 Sulfate [cytosol] + 0.000223 5,6,7,8-Tetrahydrofolate [cytosol] + 0.000223 Thiamine diphosphate [cytosol] + 0.253687 L-Threonine [cytosol] + 0.056843 L-Tryptophan [cytosol] + 0.137896 L-Tyrosine [cytosol] + 5.5e-05 Undecaprenyl diphosphate [cytosol] + 0.144104 UTP [cytosol] + 0.423162 L-Valine [cytosol] + 0.000341 Zinc [cytosol] => 53.95 ADP [cytosol] + 53.95 H+ [cytosol] + 53.9457 Phosphate [cytosol] + 0.773903 Diphosphate [cytosol]